conserved hypothetical protein (PA5232); also called yhiI

Organism: Pseudomonas aeruginosa PAO1
Location: Outer Membrane Vesicle
General function: transmembrane transport